5-methylpyrazole-3-carboxylic acid
Rattus norvegicus, Comparative Toxicogenomics Database, MeSH C005210

5-methylpyrazole-3-carboxylic acid results in decreased activity of protein:
- Dao (PMID 20952482)
